Curated chemical-gene interactions, Comparative Toxicogenomics Database
Organism: Arion lusitanicus

Effects on cell and tissue processes:
- the compound results in increased positive regulation of mucus secretion, in Body Regions (PMID 21132841)

Compound: Fluticasone (MeSH D000068298)
